Pilot Transcriptomic Profiling of Canine Oral Melanoma Reveals Conserved Oncogenic Pathways and Uncharacterized Molecular Signatures
Pilot Transcriptomic Profiling of Canine Oral Melanoma Reveals Conserved Oncogenic Pathways and Uncharacterized Molecular Signatures. Carmen G. Pérez-Santana, et al. Cancers (Basel). 2025 Jul;17(13). PMC12249445, F5

Pathway Enrichment Analysis of DEGs Identified by DESeq2

Candidate Homo sapiens genes, from OCR of the figure and alias matching: COX6A2, CYP2W1, HRC, CACNB1, SLC8A2, ALDH1A1, CASQ2, ATP2A1, CYP26C1, CACNA1S, CACNG6, CYP1A2, CYP2A7, SDR16C5, CYP2S1, DHRS9, UGT1A6, CYP4A11, CYP2A13, LRAT, ACTC1, MYH7, TNNI3, TPM2, ATP1A4, ATP1B4, TNNT2, LDB3, ATP1A3, TNNC1, MYH4, TTN, MYH1, NRAP, TRIM55, NEBL, ACTN2, SGCG, MYOT, CAPN3, AMPD1, PDLIM3, MYOZ1, MYOZ3, XIRP2, MYOZ2, MYBPH, DSC2, TNNI1, TMOD1, MYH11, TCAP, FHL1, TMOD4, ACTN3, XIRP1, FLNC, SYNPO2, TNNI2, JUP, MYPN, MYOM3, COL4A6, ACTA1, ANKRD2, TRIM54, CKM, TNNC2, MYH13, DES, TNNT3, CSRP3, DSP, SPTBN2, MYOM1, COL4A3, MYH2, MYOM2, LMOD3, LMOD2, MYBPC1, OBSCN, ITGB6, MYH3, CYP1A1, RDH12, DHRS3, RDH16, KRT15, EGFR, GREB1, CALML5, KCNJ9, KRT38, KRT40, KRT14, TGFA, KRT32, KRT17, GRM1, KRT26, KRT34, KRT23, KRT18, KRT27, KRT37, KRT36, KRT28, KRT25, KRT35, KRT33A, KRT31, KRT16, KRT10, KRT19, KRT39, KRT9, DSG1, CALML6
